A compound

Properties:
* Formula: C48H80N7O20P3S
* Exact mass: 1199.4392
* Mol weight: 1200.17

Reactions:
* (24E)-3alpha,7alpha-Dihydroxy-5beta-cholest-24-enoyl-CoA + H2O <=> this compound (R04809, EC 4.2.1.107)
* this compound + NAD+ <=> 3alpha,7alpha-Dihydroxy-5beta-24-oxocholestanoyl-CoA + NADH + H+ (R04810, EC 1.1.1.-)

Pathways:
* Primary bile acid biosynthesis (map00120)
* Metabolic pathways (map01100)

Modules:
* Bile acid biosynthesis, cholesterol => cholate/chenodeoxycholate (M00104)
* beta-Oxidation, peroxisome, tri/dihydroxycholestanoyl-CoA => choloyl/chenodeoxycholoyl-CoA (M00862)

Classification:
* Lipids > ST  Sterol lipids > ST04 Bile acids and derivatives > ST0403 C27 bile acids, alcohols, and derivatives

This compound is (24R,25R)-3alpha,7alpha,24-Trihydroxy-5beta-cholestanoyl-CoA.
KEGG compound C05448
Also called: (24R,25R)-3alpha,7alpha,24-Trihydroxy-5beta-cholestan-26-oyl-CoA

Cross-references:
* PubChem: 7810
* LIPIDMAPS: LMST04030234
* NIKKAJI: J2.755.940I
